Choline O-acetyltransferase (CHAT, UniProt P28329)

Organism: Homo sapiens
Cofactors: Magnesium
EC: 2.3.1.6

Function
Catalyzes the reversible synthesis of acetylcholine (ACh) from acetyl CoA and choline at cholinergic synapses.

Reactions catalysed
Choline => Acetylcholine